Tetramethylpyrazine Alleviates Endothelial Glycocalyx Degradation and Promotes Glycocalyx Restoration via TLR4/NFKB/HPSE1 Signaling Pathway During Inflammation
Tetramethylpyrazine Alleviates Endothelial Glycocalyx Degradation and Promotes Glycocalyx Restoration via TLR4/NF-κB/HPSE1 Signaling Pathway During Inflammation. Jin Lei, et al. Front Pharmacol. 2021;12:791841. PMC8850260, F8

The mechanism of TMP protecting endothelial glycocalyx and maintaining endothelial function. TMP can inhibit the expression of glycocalyx degrading enzymes by inhibiting TLR4 to inhibit HPSE1 or directly inhibit HPSE1, and protect the integrity of glycocalyx structure.

Automatic matches of the figure's words to Homo sapiens gene names (unchecked): TLR4, VCAM1, SDC1
